Pathway figure: CRISPRi-Guided Metabolic Flux Engineering for Enhanced Protopanaxadiol Production in Saccharomyces cerevisiae
Paper: CRISPRi-Guided Metabolic Flux Engineering for Enhanced Protopanaxadiol Production in Saccharomyces cerevisiae. Soo-Hwan Lim, et al. Int J Mol Sci. 2021 Nov;22(21):11836. PMC8584524, F1
Possible Homo sapiens genes, matched automatically to the figure's text: DECR1, PTGDS, HPGDS, AKR1C2, HPD, CCN6, AGO2, VSX1, MSX2

Caption: A biosynthetic pathway for protopanaxadiol (PPD) production in the metabolically engineered Saccharomyces cerevisiae. Blue: heterologous genes from Panax ginseng; red: engineered genes from S. cerevisiae. HMG-CoA, 3-hydroxyl-3-methylglutaryl coenzyme A; IPP, isopentenyl pyrophosphate; DMAPP, dimethylallyl pyrophosphate; FPP, farnesyl diphosphate; DD-II, dammarenediol-II; PgDS, P. ginseng dammarenediol-II synthase; PgPPDS, P. ginseng protopanaxadiol synthase; and PgCPR, P. ginseng cytochrome P450 reductase.
